Regulon: YjdR regulon
Organism: Streptococcus uberis 0140J
Source: RegPrecise 3
Regulator type: Transcription factor
Size: 5 genes in 2 operons
Method: comparative genomics reconstruction; positions are relative to the first gene's start codon
Biological process: Multidrug resistance
Regulator family: MarR
Regulator locus tag: SUB1690
Regulog: YjdR - Streptococcaceae

Regulated operons:
Operon yjdR-ydaG-ydbA
  Sites: ATAGTTCTCTTAAGAACTAA at -51 (score 6.5); ATGGTTTTCACGAGAACTAA at -30 (score 5.9)
  yjdR (SUB1690): Predicted multidrug resistance transcriptional regulator, MarR family
  ydaG (SUB1689): Predicted ABC multidrug transporter, ATP-binding and permease protein
  ydbA (SUB1688): Predicted ABC multidrug transporter, ATP-binding and permease protein
Operon yjdE-yjdF
  Site: ATAGTTCTCAGGGTAACTAT at -87 (score 6)
  yjdE (SUB1642): Predicted drug resistance transporter, EmrB/QacA family
  yjdF (SUB1643): Conserved hypothetical protein
